Reaction: CoA-disulfide + NAD(P)H = NAD(P) + 2 CoA
Not balanced or not checked.
Compounds:
- CoA-disulfide (MNXM1108046; chebi:62209), C42H62N14O32P6S2, charge -8, SMILES CC(C)(COP(=O)([O-])OP(=O)([O-])OC[C@H]1O[C@@H](N2C=NC3=C2N=CN=C3N)[C@H](O)[C@@H]1OP(=O)([O-])[O-])[C@@H](O)C(=O)NCCC(=O)NCCSSCCNC(=O)CCNC(=O)[C@H](O)C(C)(C)COP(=O)([O-])OP(=O)([O-])OC[C@H]1O[C@@H](N2C=NC3=C2N=CN=C3N)[C@H](O)[C@@H]1OP(=O)([O-])[O-]
- NAD(P)H (MNXM162231; metacycM:NADH-P-OR-NOP), C21H26N7O14P2*, charge -2, SMILES [*]O[C@@H]1[C@H](O)[C@@H](COP(=O)([O-])OP(=O)([O-])OC[C@H]2O[C@@H](N3C=CCC(C(N)=O)=C3)[C@H](O)[C@@H]2O)O[C@H]1N1C=NC2=C1N=CN=C2N
- NAD(P) (MNXM137; metacycM:NAD-P-OR-NOP), C21H25N7O14P2*, charge -1, SMILES [*]O[C@@H]1[C@H](O)[C@@H](COP(=O)([O-])OP(=O)([O-])OC[C@H]2O[C@@H]([N+]3=CC=CC(C(N)=O)=C3)[C@H](O)[C@@H]2O)O[C@H]1N1C=NC2=C(N)N=CN=C21
- CoA (MNXM727276; chebi:57287), C21H32N7O16P3S, charge -4, SMILES CC(C)(COP(=O)([O-])OP(=O)([O-])OC[C@H]1O[C@@H](N2C=NC3=C2N=CN=C3N)[C@H](O)[C@@H]1OP(=O)([O-])[O-])[C@@H](O)C(=O)NCCC(=O)NCCS

The same reaction in each source database:
- ModelSEED: 2 CoA + NAD-P-OR-NOP = H+ + CoA-disulfide + NADH-P-OR-NOP

Names: NADH2:CoA-disulfide oxidoreductase; COA-DISULFIDE-REDUCTASE-NADH-RXN.c; CoA-disulfide reductase; CoA-disulfide reductase (NADH2); CoA:NAD(P)+ oxidoreductase; CoA:NAD+ oxidoreductase; CoADR; coenzyme A disulfide reductase
EC numbers: 1.8.1.14 (CoA-disulfide reductase)
Source identifiers: ModelSEED rxn19318
MetaNetX MNXR175374
